GntR family transcriptional regulator, colanic acid and biofilm gene transcriptional regulator
KEGG ortholog K13654
Symbol: mcbR

Functional classification:
KEGG Orthology (KO) > Brite Hierarchies > Protein families: genetic information processing > Transcription factors
Transcription factors > Prokaryotic type > Helix-turn-helix > GntR family

Genes in model organisms:
Escherichia coli K-12 MG1655: mcbR

Cross-references:
COG: COG1802

References:
Zhang XS et al. Escherichia coli transcription factor YncC (McbR) regulates colanic acid and biofilm formation by repressing expression of periplasmic protein YbiM (McbA). ISME J 2:615-31 (2008) PMID:18309357
